MAP3K14
Type: protein
Organism: Homo sapiens
Identifier: Q99558
Protein name: Mitogen-activated protein kinase kinase kinase 14

Curated causal relations that act on it:
TRAF2 (TNF receptor-associated factor 2) up-regulates the activity of MAP3K14 by binding.
  Evidence (PMID 9020361; Homo sapiens): NIK binds to Traf2 and stimulates NF-kappaB activity.

TRAF6 (TNF receptor-associated factor 6) up-regulates the activity of MAP3K14 by binding.
  Evidence (PMID 10075662; Homo sapiens): RANK activates NF-κB by interacting with TRAF6 via a novel TRAF6 interaction motif and TRAF6 potentially activates NIK, leading to NF-κB activation. TRAF6 has been demonstrated to interact with NIK.

TRAPPC9 (Trafficking protein particle complex subunit 9) up-regulates the activity of MAP3K14 by binding.
  Evidence (PMID 15951441; Homo sapiens, HEK-293 cell): We demonstrated by immunohistochemistry that NIBP expression in the brain is localized to neurons. NIBP physically interacts with NIK, IKK(beta), but not IKK(alpha) or IKK(gamma). NIBP overexpression potentiates tumor necrosis factor-alpha-induced NF-kappaB activation through increased phosphorylation of the IKK complex and its downstream I(kappa)B(alpha) and p65 substrates.

MAP3K14 (Mitogen-activated protein kinase kinase kinase 14) up-regulates the activity of MAP3K14 by phosphorylation.
  Evidence (PMID 20651737; Homo sapiens): As nik levels increase, nik presumably becomes activated by autophosphorylation (p).

MAP3K7 (Mitogen-activated protein kinase kinase kinase 7) up-regulates the activity of MAP3K14 by phosphorylation.
  Evidence (PMID 10094049): The kinase TAK1 can activate the NIK-I kappaB as well as the MAP kinase cascade in the IL-1 signalling pathway Activated TAK1 phosphorylates NIK, which stimulates IKK-alpha activity. Our results indicate that TAK1 links TRAF6 to the NIK-IKK cascade in the IL-1 signalling pathway.

MAP3K8 (Mitogen-activated protein kinase kinase kinase 8) up-regulates the activity of MAP3K14 by phosphorylation at Thr559 (TGDYIPGtETHMAPE).
  Evidence (PMID 9742107; Homo sapiens): In studies of NIK, we found that Thr-559 located within the activation loop of its kinase domain regulates NIK action. Alanine substitution of Thr-559 but not other serine or threonine residues within the activation loop abolishes its activity and its ability to phosphorylate and activate IKKalpha

ZFP91 (E3 ubiquitin-protein ligase ZFP91) up-regulates MAP3K14 by ubiquitination.
  Evidence (PMID 20682767; Homo sapiens): Zfp91 interacts with and promotes the lys(63)-linked ubiquitination of nik and subsequent processing of p100 to p52.

TRAF2 (TNF receptor-associated factor 2) destabilizes MAP3K14 by binding.
  Evidence (PMID 15084608; Mus musculus, lymphoma cell): We report here that one important mechanism of nik regulation is through its dynamic interaction with the tumor necrosis factor receptor-associated factor 3 (traf3). Traf3 physically associates with nik via a specific sequence motif located in the n-terminal region of nik; this molecular interaction appears to target nik for degradation by the proteasome.

TRAF3 (TNF receptor-associated factor 3) destabilizes MAP3K14 by binding.
  Evidence (PMID 15084608; Mus musculus): Traf3 is physically associated with nik via a specific sequence motif located in the n-terminal region of nik; this molecular interaction appears to target nik for degradation by the proteasome.

CHUK (Inhibitor of nuclear factor kappa-B kinase subunit alpha) destabilizes MAP3K14 by phosphorylation at Thr559 (TGDYIPGtETHMAPE).
  Evidence (PMID 20501937; Homo sapiens, B-lymphocyte): Upon activation by nik, ikkalfa phosphorylates nik, triggering its proteolysis.

TBK1 (Serine/threonine-protein kinase TBK1) destabilizes MAP3K14 by phosphorylation.
  Evidence (PMID 23023393; Homo sapiens): TBK1 induces NIK phosphorylation and degradation.

BIRC3 (Baculoviral IAP repeat-containing protein 3) down-regulates MAP3K14 by ubiquitination.
  Evidence (PMID 20682767; Homo sapiens): Ciap1/2 (cellular inhibitor of apoptosis 1 and 2) ubiquitinate nik for degradation.

TRAF2 (TNF receptor-associated factor 2) destabilizes MAP3K14 by ubiquitination.
  Evidence (PMID 20651737; Homo sapiens): Under resting conditions cellular inhibitor of apoptosis (ciap) proteins target nuclear factor-kb (nf-kb)-inducing kinase (nik) for ubiquitylation and proteasomal degradation.

TRAF3 (TNF receptor-associated factor 3) destabilizes MAP3K14 by ubiquitination.
  Evidence (PMID 26085207; Homo sapiens): TRAF2 and TRAF3 mediate NIK ubiquitination by forming a complex with the E3 ligase cIAP (cIAP1 or cIAP2). We demonstrated further that TRAF3 mediates the degradation of NIK and thereby serves as a pivotal negative regulator of noncanonical NF-kappaB signaling.